# Hexdc, hexosaminidase (glycosyl hydrolase family 20, catalytic domain) containing (Macaca mulatta)

Lipid-related gene in the LIPID MAPS Proteome Database (LMP013647). Gene ID 100216475. UniProt F1LR76.

Alternate names: hexosaminidase D;
Map Location: chromosome:10